MNXR119123: reaction in the MetaNetX namespace

Reaction: CO2 + a reduced two electron carrier + 2-Oxo-4-phosphonobutanoate = 3-phosphonomethylmalate + Acceptor
Not balanced or not checked.
EC numbers: 4.1.1

The same reaction in each source database:
- MetaCyc RXN-15076: 3-phosphonomethylmalate + H+ + an oxidized electron carrier => 2-oxo-4-phosphonobutanoate + CO2 + a reduced two electron carrier
- ModelSEED rxn42958: H+ + Acceptor + 3-phosphonomethylmalate = CO2 + 2-Oxo-4-phosphonobutanoate + Donor-H2
